Pathway figure: HA/PEI-RH NYPs for UC treatment
Paper: Cell-derived biomimetic drug delivery system for inflammatory bowel disease therapy. Wenjing Yang, et al. Mater Today Bio. 2024 Dec;29(NA). PMC11600033, F12
Text mining of the figure suggests these Homo sapiens genes: NPS, CD44, MYD88

Caption: Schematic diagram of HA/PEI-RH NYPs for UC treatment. (A) The manufacturing process of HA/PEI-RH NYPs. (B) HA/PEI-RH NYPs can safely pass through the gastric environment after oral administration and release drugs after degradation by the gut microbiota. HA/PEI-RH NYPs can target macrophages and effectively enhance anti-inflammatory ability through the TLR4/MyD88/NF-κB signaling pathway, thereby exerting anti-UC ability [99]. Copyright 2021, American Chemical Society
